Pathway: UMP biosynthesis via salvage pathway
Organism: Shigella boydii serotype 18 (strain CDC 3083-94 / BS512)

Class: Pyrimidine metabolism

Sub-pathway: UMP from uracil
Step 1 of 1: Uracil phosphoribosyltransferase, gene upp (SbBS512_E2872), UniProt B2TXS3, EC 2.4.2.9
  UMP + diphosphate = 5-phospho-alpha-D-ribose 1-diphosphate + uracil [RHEA:13017]
  Cofactors: Mg(2+)
  Regulation: Allosterically activated by GTP.
  Evidence for the pathway: by sequence model
